MNXR136844: dicarboxylate 3oxoacyl-coa thiolase (c5:0)

Reaction: 4-carboxy-3-oxobutanoyl-coa + CoA = acetyl-CoA + malonyl-CoA
Not balanced or not checked.

The same reaction in each source database:
- ModelSEED rxn12257 (dicarboxylate 3oxoacyl-coa thiolase (c5:0); C5:0-CARBOXY3OXOCOA-THIOLASE-RXN): CoA + 4-carboxy-3-oxobutanoyl-coa = Acetyl-CoA + Malonyl-CoA
